GOLGA6L1 (Homo sapiens): relations recorded in Comparative Toxicogenomics Database

GOLGA6L1 is affected by aflatoxin B1 [PMID 21641981]; cadmium atom [PMID 24376830]; sodium arsenite [PMID 29301061].